Ortholog: Eph receptor A6
KEGG ortholog K05107
Symbol: EPHA6, EHK2
EC: 2.7.10.1

Pathways:
- Axon guidance (map04360)

Functional classification:
- KEGG Orthology (KO) > Brite Hierarchies > Protein families: metabolism > Protein kinases
- Enzymes > 2. Transferases > 2.7  Transferring phosphorus-containing groups > 2.7.10  Protein-tyrosine kinases > 2.7.10.1  receptor protein-tyrosine kinase
- Protein kinases > Receptor tyrosine kinases (RTK) > EPH family [OT]

Genes in model organisms:
- Homo sapiens (human): EPHA6
- Mus musculus (house mouse): Epha6
- Rattus norvegicus (rat): Epha6
- Danio rerio (zebrafish): epha6

Cross-references:
- GO: 0005003

References:
- Kozulin P et al. Gradients of Eph-A6 expression in primate retina suggest roles in both vascular and axon guidance. Mol Vis 15:2649-62 (2009)
- Pitulescu ME and Adams RH. Eph/ephrin molecules--a hub for signaling and endocytosis. Genes Dev 24:2480-92 (2010) doi:10.1101/gad.1973910
